MNXR155155: Transport of Allopregnanolone, Extracellular

Reaction: H(+) [side 1] + ADP [side 1] + 3alpha-hydroxy-5alpha-pregnan-20-one [side 2] + phosphate [side 1] = ATP [side 1] + 3alpha-hydroxy-5alpha-pregnan-20-one [side 1] + H2O [side 1]
Mass and charge balanced. Transport between compartments.
Compounds:
- H(+) (MNXM1; mnx:PROTON), H, charge 1, SMILES [H+]
- ADP (MNXM40333; chebi:456216), C10H12N5O10P2, charge -3, SMILES NC1=NC=NC2=C1N=CN2[C@@H]1O[C@H](COP(=O)([O-])OP(=O)([O-])[O-])[C@@H](O)[C@H]1O
- 3alpha-hydroxy-5alpha-pregnan-20-one (MNXM734600; chebi:50169), C21H34O2, charge 0, SMILES CC(=O)[C@H]1CC[C@H]2[C@@H]3CC[C@H]4C[C@H](O)CC[C@]4(C)[C@H]3CC[C@]12C
- phosphate (MNXM9; chebi:43474), HO4P, charge -2, SMILES [H]OP(=O)([O-])[O-]
- ATP (MNXM3; chebi:30616), C10H12N5O13P3, charge -4, SMILES NC1=NC=NC2=C1N=CN2[C@@H]1O[C@H](COP(=O)([O-])OP(=O)([O-])OP(=O)([O-])[O-])[C@@H](O)[C@H]1O
- H2O (WATER; mnx:WATER), H2O, charge 0, SMILES [H]O[H]

The same reaction in each source database:
- BiGG CE2211te (Transport of Allopregnanolone, Extracellular): ADP C10H12N5O10P2 [cytosol] + H+ [cytosol] + Phosphate [cytosol] + Allopregnanolone [extracellular] = ATP C10H12N5O13P3 [cytosol] + H2O H2O [cytosol] + Allopregnanolone [cytosol]
- VMH CE2211te: Water [cytosol] + ATP [cytosol] + allopregnanolone [cytosol] => h [cytosol] + ADP [cytosol] + hydrogenphosphate [cytosol] + allopregnanolone [extracellular]
